TCP10: innate immunity interactions
Curated in InnateDB. Organism: Homo sapiens.

APP interacts with TCP10 (physical association). protein array, PMID 21832049